Vitamin D supplementation and Covid‐19 outcomes: A systematic review, meta‐analysis and meta‐regression
Vitamin D supplementation and Covid‐19 outcomes: A systematic review, meta‐analysis and meta‐regression. Timotius Ivan Hariyanto, et al. Rev Med Virol. 2021 Jun 27 ;32(2):e2269. PMC8420388, F5

The role of vitamin D in suppressing the nuclear factor kappa B (NF‐κB) signalling pathway (a) and the proposed potential therapeutic effect of vitamin D for COVID‐19 and induced acute respiratory distress syndrome (b)
